Measured equilibrium constants and enthalpies of enzyme-catalysed reactions
sucrose(aq) + orthophosphate(aq) =-D-glucose 1-phosphate(aq) + D-fructose(aq)
  Doudoroff M.; J. Biol. Chem.; 151 351 (1943). Buffer: phosphate and (carbonate + bicarbonate).
  - K' 11, T 303.15 K, pH 5.8, rating C
  - K' 20, T 303.15 K, pH 6.6, rating C
sucrose(aq) + orthophosphate(aq) =-D-glucose 1-phosphate(aq) + D-fructose(aq)
  Goldberg R.N.; Tewari Y.B.; J. Biol. Chem.; 264 9897 (1989). Method: HPLC. Buffer: Tris (0.1 mol dm-3) + HCl.
  - K' 31.5, T 298.15 K, pH 8.25, rating A
sucrose(aq) + orthophosphate(aq) =-D-glucose 1-phosphate(aq) + D-fructose(aq)
  Doudoroff M.; in "Biochemist's Handbook"; C. Long ed.; D. Van Nostrand Co. Princeton New Jersey (1961) pp. 477-478.
  - K' 20, T 303.15 K, pH 6.6, rating D
sucrose(aq) + orthophosphate(aq) =-D-glucose 1-phosphate(aq) + D-fructose(aq)
  Silverstein R.; Voet J.; Reed D.; Abeles R.H.; J. Biol. Chem.; 242 1338 (1967). Method: spectrophotometry. Buffer: Tris maleate (0.03 mol dm-3).
  - K' 16, T 303.15 K, pH 7, rating C

Thermodynamics of the reactions of sucrose phosphorylase (EC 2.4.1.7), NIST TECRDB.